Intracellular demand in Helicobacter pylori 26695
Subsystem of iIT341, a genome-scale metabolic model of Helicobacter pylori 26695. It holds 1 reaction.

Boundary reactions, cytosol, leaves the system: 4-hydroxy-5-methyl-3(2H)-furanone.